Organism: Pseudomonas aeruginosa PAO1
Location: Cytoplasmic
General function: cellular amino acid metabolic process, histidine catabolic process
Specific function: urocanate hydratase activity

Protein: urocanase urocanate hydratase (hutU, PA5100)